GD3
KEGG compound C06133
Also called: alpha-N-Acetylneuraminyl-2,8-alpha-N-acetylneuraminyl-2,3-beta-D-galactosyl-1,4-beta-glucosyl-1,1'-ceramide; NeuAc-alpha2->8NeuAc-alpha2->3Gal-beta1->4Glc-beta1->1'Cer; NeuAc-alpha2->8NeuAc2->3LacCer

## Properties
  Formula: C53H90N3O29R

## Reactions
  CMP-N-acetylneuraminate + GM3 <=> CMP + GD3 (R04583, EC 2.4.3.8)
  UDP-N-acetyl-D-galactosamine + GD3 <=> UDP + GD2 (R05109, EC 2.4.1.92)

## Pathways
  Glycosphingolipid biosynthesis - ganglio series (map00604)
  Metabolic pathways (map01100)

## Comment
  Generic compound in reaction hierarchy
  Same as: G00113

## Cross-references
  PubChem: 8390
